One subsystem of iG2583_1286, a genome-scale metabolic model of Escherichia coli O55:H7 str. CB9615: 10 reactions and 22 genes.

- Acetate + ATP + CoA -> Acetyl-CoA + AMP + Diphosphate in the cytosol. Acetyl-CoA synthetase (EC 6.2.1.1), encoded by acs.
- Acetaldehyde + CoA + NAD+ <-> Acetyl-CoA + H+ + NADH in the cytosol. Acetaldehyde dehydrogenase (acetylating) (EC 1.2.1.10), encoded by mhpF or adhE.
- CoA + 2 Flavodoxin semi oxidized + Pyruvate <-> Acetyl-CoA + CO2 + 2 Flavodoxin reduced + H+ in the cytosol. Pyruvate synthase, encoded by (fldA and ydbK) or (fldB and ydbK).
- Acetyl-CoA + Phosphate <-> Acetyl phosphate + CoA in the cytosol. Phosphotransacetylase (EC 2.3.1.8), encoded by pta or eutD.
- Acetate + ATP <-> Acetyl phosphate + ADP in the cytosol. Acetate kinase (EC 2.7.2.15, 2.7.2.1), encoded by tdcD or ackA or purT.
- Ethanol + NAD+ <-> Acetaldehyde + H+ + NADH in the cytosol. Alcohol dehydrogenase (ethanol) (EC 1.1.1.71, 1.1.1.1), encoded by adhP or adhE or frmA.
- D-Lactate + NAD+ <-> H+ + NADH + Pyruvate in the cytosol. D-lactate dehydrogenase (EC 1.1.1.28), encoded by dld or ldhA.
- CoA + Pyruvate -> Acetyl-CoA + Formate in the cytosol. Pyruvate formate lyase (EC 2.3.1.54), encoded by (pflA and pflB) or (pflA and tdcE) or (pflD and pflC) or ((pflA and pflB) and yfiD).
- CoA + Flavodoxin (oxidized) - obsolete + H+ + Pyruvate -> Acetyl-CoA + CO2 + Flavodoxin (reduced) - obsolete in the cytosol. Pyruvate flavodoxin oxidoreductase (EC 1.2.7.-, 1.2.7.1), encoded by (fldA and ydbK) or (fldB and ydbK).
- H+ + Oxaloacetate -> CO2 + Pyruvate in the cytosol. Oxaloacetate decarboxylase (EC 4.1.1.3, 1.1.1.38, 1.1.1.40), encoded by eda.

Genes: mhpF, adhE, acs, tdcD, ackA, purT, adhP, frmA, dld, ldhA, eda, pflA, pflB, tdcE, pflD, pflC, yfiD, fldA, ydbK, fldB, pta, eutD

Subsystem: Pyruvate Metabolism